An enzyme class
Reactions measured:
- H2O + L-Pyroglutamyl-Pro-Arg-p-nitroanilide <-> 4-Nitroaniline + L-Pyroglutamyl-Pro-Arg
- H2O + Tosyl-Gly-Pro-Lys-p-nitroanilide <-> 4-Nitroaniline + Tosyl-Gly-Pro-Lys
- H2O + D-Phe-Pip-Arg-p-nitroanilide <-> 4-Nitroaniline + D-Phe-Pip-Arg
- H2O + Nepsilon-methoxycarbonyl-Nle-Gly-Arg-p-nitroanilide <-> 4-Nitroaniline + Nepsilon-methoxycarbonyl-Nle-Gly-Arg
- H2O + L-Pyroglutamyl-Gly-Arg-p-nitroanilide <-> 4-Nitroaniline + L-Pyroglutamyl-Gly-Arg
- H2O + Z-D-Arg-Gly-Arg-p-nitroanilide <-> 4-Nitroaniline + Z-D-Arg-Gly-Arg
- H2O + D-Val-Leu-Arg-p-nitroanilide <-> 4-Nitroaniline + D-Val-Leu-Arg
- H2O + Bz-Arg-p-nitroanilide <-> 4-Nitroaniline + N-Benzoyl-L-arginine
- H2O + D-Pro-Phe-Arg-p-nitroanilide <-> 4-Nitroaniline + D-Pro-Phe-Arg

EC 3.4.21.59, tryptase (SABIO-RK enzyme)
Other names: mast cell tryptase; mast cell protease II; skin tryptase; lung tryptase; pituitary tryptase; mast cell neutral proteinase; mast cell tryptase; mast cell neutral proteinase; mast cell serine proteinase II; mast cell proteinase II; mast cell serine proteinase tryptase; rat mast cell protease II; tryptase M
Class: Hydrolases > Acting on peptide bonds (peptide hydrolases) > Serine endopeptidases